Organism: Saccharomyces cerevisiae (strain ATCC 204508 / S288c) (Baker's yeast)

Sub-pathway: farnesyl diphosphate from geranyl diphosphate and isopentenyl diphosphate
Step 1 of 1: Geranylgeranyl pyrophosphate synthase BTS1, gene BTS1 (YPL069C), UniProt Q12051, EC 2.5.1.-, 2.5.1.1, 2.5.1.29, 2.5.1.10
  isopentenyl diphosphate + dimethylallyl diphosphate = (2E)-geranyl diphosphate + diphosphate [RHEA:22408]
  isopentenyl diphosphate + (2E)-geranyl diphosphate = (2E,6E)-farnesyl diphosphate + diphosphate [RHEA:19361]
  isopentenyl diphosphate + (2E,6E)-farnesyl diphosphate = (2E,6E,10E)-geranylgeranyl diphosphate + diphosphate [RHEA:17653] PMID:7665600
  Cofactors: Mg(2+)
  Location: Cytoplasm
Step 1 of 1: Farnesyl pyrophosphate synthase, gene ERG20 (YJL167W), UniProt P08524, EC 2.5.1.10, 2.5.1.1
  isopentenyl diphosphate + dimethylallyl diphosphate => (2E)-geranyl diphosphate + diphosphate [RHEA:22408] PMID:8096487
  isopentenyl diphosphate + (2E)-geranyl diphosphate => (2E,6E)-farnesyl diphosphate + diphosphate [RHEA:19361] PMID:8096487
  Cofactors: Mg(2+)
  Function: Farnesyl pyrophosphate synthase; part of the second module of ergosterol biosynthesis pathway that includes the middle steps of the pathway (PubMed:8096487). ERG20 catalyzes the sequential condensation of isopentenyl pyrophosphate with dimethylallyl pyrophosphate, and then with the resultant geranylpyrophosphate to the ultimate product farnesyl pyrophosphate (PubMed:8096487). The second module is carried out in the vacuole and involves the formation of farnesyl diphosphate, which is also an important intermediate in the biosynthesis of ubiquinone, dolichol, heme and prenylated proteins. Activity by the mevalonate kinase ERG12 first converts mevalonate into 5-phosphomevalonate. 5-phosphomevalonate is then further converted to 5-diphosphomevalonate by the phosphomevalonate kinase ERG8. The diphosphomevalonate decarboxylase MVD1/ERG19 then produces isopentenyl diphosphate. The isopentenyl-diphosphate delta-isomerase IDI1 then catalyzes the 1,3-allylic rearrangement of the homoallylic substrate isopentenyl (IPP) to its highly electrophilic allylic isomer, dimethylallyl diphosphate (DMAPP). Finally the farnesyl diphosphate synthase ERG20 catalyzes the sequential condensation of isopentenyl pyrophosphate with dimethylallyl pyrophosphate, and then with the resultant geranylpyrophosphate to the ultimate product farnesyl pyrophosphate (PubMed:32679672).
  Evidence for the pathway: experimental (PMID:8096487)

Pathway: farnesyl diphosphate biosynthesis (isoprenoid biosynthesis) in Saccharomyces cerevisiae (strain ATCC 204508 / S288c) (Baker's yeast).
